5Z-tetradec-5-enoyl-ACPs (cpd37040) in ModelSEED biochemistry

formula C25H49N2O8PRS, charge -2; SMILES *[NH2+][C@@H](COP(=O)([O-])OCC(C)(C)[C@@H](O)C(=O)NCCC(=O)NCCSC(=O)CCC/C=C\CCCCCCCC)C(*)=O

Synonyms: a (5Z)-tetradec-5-enoyl-[acp]

MetaCyc 5Z-tetradec-5-enoyl-ACPs

Consumed in:
- NAD + 5Z-tetradec-5-enoyl-ACPs <=> NADH + H+ + 2E-5Z-tetradeca-2-5-dienoyl-ACPs (rxn45997)
- Malonyl-acyl-carrierprotein- + 5Z-tetradec-5-enoyl-ACPs <=> CO2 + 5 H+ + ACP + 7Z-3-oxo-hexadec-7-enoyl-ACPs (rxn48123)